Pathway: galactarate degradation
Organism: Bacillus subtilis (strain 168)

Class: Carbohydrate acid metabolism

Sub-pathway: D-glycerate from galactarate
Step 1 of 3: Probable galactarate dehydratase (L-threo-forming), gene garD (BSU02510), UniProt P42240, EC 4.2.1.42
  galactarate = 5-dehydro-4-deoxy-D-glucarate + H2O [RHEA:16005]
  Cofactors: Fe(2+)
  Evidence for the pathway: by similarity
